Curated chemical-gene interactions, Comparative Toxicogenomics Database
Organism: Gallus gallus

Effects on cell and tissue processes:
- 3-methyladenine promotes the reaction [[Arsenic Trioxide affects glutathione metabolic process] which results in increased abundance of the compound], in Embryo, Nonmammalian, Hepatocytes, Cells, Cultured, Intracellular Space (PMID 35051378)
- [Arsenic Trioxide affects glutathione metabolic process] which results in increased abundance of the compound, in Embryo, Nonmammalian, Hepatocytes, Cells, Cultured, Intracellular Space (PMID 35051378)
- Sirolimus promotes the reaction [[Arsenic Trioxide affects glutathione metabolic process] which results in increased abundance of the compound], in Embryo, Nonmammalian, Hepatocytes, Cells, Cultured, Intracellular Space (PMID 35051378)

Compound: Glutathione Disulfide (MeSH D019803)
